MNXR171451: reaction in the MetaNetX namespace

Reaction: L-glutamyl-[protein] + L-glutamate = gamma-L-glutamyl-L-glutamyl-[protein] + H2O
Not balanced or not checked.
Compounds:
- L-glutamyl-[protein] (MNXM1089969; rheaG:10208)
- L-glutamate (MNXM741173; chebi:29985), C5H8NO4, charge -1, SMILES [NH3+][C@@H](CCC(=O)[O-])C(=O)[O-]
- gamma-L-glutamyl-L-glutamyl-[protein] (MNXM1091095; rheaG:15517)
- H2O (WATER; mnx:WATER), H2O, charge 0, SMILES [H]O[H]

The same reaction in each source database:
- Rhea 60152: gamma-L-glutamyl-L-glutamyl-[protein] + H2O = L-glutamyl-[protein] + L-glutamate
